# Module M25.5: nitrate assimilation

Organism: Bacillus subtilis subsp. subtilis str. 168
Source: Abasy Atlas
Method: natural decomposition of the regulatory network into locally independent modules

Genes:
- arfM: transcription regulator ArfM
- fnr: anaerobic regulatory protein
- hmp: flavohemoprotein
- narG: nitrate reductase alpha chain
- narH: nitrate reductase beta chain
- narI: nitrate reductase gamma chain
- narJ: nitrate reductase molybdenum cofactor assembly chaperone NarJ
- narK: nitrite extrusion protein
- nasB: assimilatory nitrate reductase electron transfer subunit
- nasC: assimilatory nitrate reductase catalytic subunit
- nasD: nitrite reductase
- nasE: assimilatory nitrite reductase [NAD(P)H] small subunit
- nasF: uroporphyrinogen-iii C-methyltransferase
- nsrR: Rrf2 family transcriptional regulator

Enriched processes: nitrate assimilation (GO:0042128, q = 1.7e-17); cellular respiration (GO:0045333, q = 6.3e-04)
